Automatic matches of the figure's words to Homo sapiens gene names (unchecked): BAD, BMF, BID, BAX

Caption: Cellular stress activates both sensitizer and activator BH3-only proteins. The sensitizer BH3-only proteins inhibit the anti-apoptotic BCL-2 family, while the direct activators cause the activation leading to oligomerization and insertion of BAX and BAK into the mitochondrial membrane. Mitochondrial outer membrane permeabilization (MOMP) causes the release of Cytochrome c, which forms a complex with caspase-9, APAF-1 and dATP/dADP triggering downstream apoptotic events.
Paper: Mimicking the BH3 domain to kill cancer cells. Triona Ni Chonghaile, et al. Oncogene. ;27(0 1):S149-S157. PMC3733265, F1
Pathway figure: Mimicking the BH3 domain to kill cancer cells
